# Atractylone
KEGG compound C16919
Also called: Atractylol; Atractyloxide

Properties:
  Formula: C15H20O
  Exact mass: 216.1514
  Mol weight: 216.32

Cross-references:
  CAS: 6989-21-5
  PubChem: 96023411
  ChEBI: 80796
  KNApSAcK: C00012937
  J-GLOBAL: J356.270K
